Organism: Homo sapiens
Source: CollecTRI
Content: signed transcription factor to target gene interactions collected from curated and text-mined resources

Targets with no sign in the literature, counted as activated by default (2):
- PMS2 (PMS1 homolog 2, mismatch repair system component): ExTRI; PMID 18307725
- ZNF226 (zinc finger protein 226): ExTRI; PMID 17121540

Transcription factor: RBAK (RB associated KRAB zinc finger)
